Curated chemical-gene interactions, Comparative Toxicogenomics Database
Organism: Coturnix japonica

The compound results in increased expression of mRNA:
- RARA, RARB (PMID 12921748)

Compound: Tretinoin (MeSH D014212)
